Regulated entity: ADORA3
Type: protein
Organism: Homo sapiens
Identifier: P0DMS8
Protein name: Adenosine receptor A3

Curated causal relations that act on it:
adenosine (small molecule) up-regulates the activity of ADORA3 by binding.
  Evidence (PMID 14662005; in vitro): Adenosine is a physiological nucleoside which acts as an autocoid and activates G protein-coupled membrane receptors, designated A1, A2A, A2B and A3.

adenosine (small molecule) up-regulates the activity of ADORA3 by chemical activation.
  Evidence (PMID 31160049; Homo sapiens, HEK-293A cell; Ligand-GPCR dataset): Here we systematically quantified ligand-induced interactions between 148 GPCRs and all 11 unique G alpha subunit C-termini. For each receptor, we probed chimeric G alpha subunit activation via a transforming growth factor-alpha (TGF alpha) shedding response in HEK293 cells lacking endogenous Gq/11- and G12/13- signaling.   We defined positive coupling if any member of the subfamily scored LogRAi ≥ -1 and negative coupling if all of the members scored LogRAi < -1 (Figure 3A-B). ROC analysis gives AUC = 0.78 (Figure S4A) when considering high-confidence known coupling data and suggested a threshold of LogRAi ≥ -1.0 for defining true couplings.   The score associated to this interaction has a LogRAi ≥ -1.0.